Protein lipoylation via endogenous pathway in Chlamydia caviae (strain ATCC VR-813 / DSM 19441 / 03DC25 / GPIC) (Chlamydophila caviae)

Class: Protein modification

Sub-pathway: protein N(6)-(lipoyl)lysine from octanoyl-[acyl-carrier-protein]
Step 2 of 2: Lipoyl synthase, gene lipA (CCA_00934), UniProt Q821K6, EC 2.8.1.8
  [[Fe-S] cluster scaffold protein carrying a second [4Fe-4S](2+) cluster] + N(6)-octanoyl-L-lysyl-[protein] + 2 oxidized [2Fe-2S]-[ferredoxin] + 2 S-adenosyl-L-methionine + 4 H(+) = [[Fe-S] cluster scaffold protein] + N(6)-[(R)-dihydrolipoyl]-L-lysyl-[protein] + 4 Fe(3+) + 2 hydrogen sulfide + 2 5'-deoxyadenosine + 2 L-methionine + 2 reduced [2Fe-2S]-[ferredoxin] [RHEA:16585]
  Cofactors: [4Fe-4S] cluster
  Location: Cytoplasm
  Function: Catalyzes the radical-mediated insertion of two sulfur atoms into the C-6 and C-8 positions of the octanoyl moiety bound to the lipoyl domains of lipoate-dependent enzymes, thereby converting the octanoylated domains into lipoylated derivatives.
  Evidence for the pathway: by sequence model
